Reaction: (E)-2-benzylidenesuccinyl-CoA (MNXM1371827) + a reduced electron-transfer flavoprotein (MNXM2229) = an oxidized electron-transfer flavoprotein (MNXM53428) + (R)-2-benzylsuccinyl-CoA (MNXM733503)
Not balanced or not checked.
Compounds:
- (E)-2-benzylidenesuccinyl-CoA (MNXM1371827; chebi:58519), C32H39N7O19P3S, charge -5, SMILES CC(C)(COP(=O)([O-])OP(=O)([O-])OC[C@H]1O[C@@H](N2C=NC3=C2N=CN=C3N)[C@H](O)[C@@H]1OP(=O)([O-])[O-])[C@@H](O)C(=O)NCCC(=O)NCCSC(=O)/C(=C/C1=CC=CC=C1)CC(=O)[O-]
- a reduced electron-transfer flavoprotein (MNXM2229; metacycM:ETF-Reduced), C13H13N4O2*, charge 0, SMILES [*]CN1C2=C(C=C(C)C(C)=C2)NC2=C1NC(=O)NC2=O
- an oxidized electron-transfer flavoprotein (MNXM53428; metacycM:ETF-Oxidized), C13H10N4O2*, charge -1, SMILES [*]CN1C2=CC(C)=C(C)C=C2N=C2C(=O)[N-]C(=O)N=C21
- (R)-2-benzylsuccinyl-CoA (MNXM733503; chebi:57253), C32H41N7O19P3S, charge -5, SMILES CC(C)(COP(=O)([O-])OP(=O)([O-])OC[C@H]1O[C@@H](N2C=NC3=C2N=CN=C3N)[C@H](O)[C@@H]1OP(=O)([O-])[O-])[C@@H](O)C(=O)NCCC(=O)NCCSC(=O)[C@@H](CC(=O)[O-])CC1=CC=CC=C1

The same reaction in each source database:
- ModelSEED: H+ + Benzylsuccinyl-CoA + ETF-Oxidized = E-Phenylitaconyl-CoA + ETF-Reduced

Names: (R)-benzylsuccinyl-CoA dehydrogenase
EC numbers: 1.3.8.3 ((R)-benzylsuccinyl-CoA dehydrogenase)
Source identifiers: ModelSEED rxn46187
MetaNetX MNXR197130
